Reaction: acetyl-CoA (MNXM1104266) + alpha-D-galactosamine 1-phosphate (MNXM1371799) = N-acetyl-alpha-D-galactosamine 1-phosphate (MNXM1105799) + H(+) (MNXM1) + CoA (MNXM727276)
Mass and charge balanced.

The same reaction in each source database:
- KEGG: Acetyl-CoA + alpha-D-Galactosamine 1-phosphate <=> CoA + N-Acetyl-alpha-D-galactosamine 1-phosphate
- MetaCyc: acetyl-CoA + alpha-D-galactosamine-1-phosphate => N-acetyl-alpha-D-galactosamine 1-phosphate + coenzyme A + H+
- Rhea: alpha-D-galactosamine 1-phosphate + acetyl-CoA = N-acetyl-alpha-D-galactosamine 1-phosphate + CoA + H(+)
- ModelSEED: Acetyl-CoA + D-Galactosamine 1-phosphate = CoA + H+ + N-Acetyl-D-galactosamine 1-phosphate

Names: acetyl-CoA:alpha-D-galactosamine-1-phosphate N-acetyltransferase; galactosamine-1-phosphate N-acetyltransferase
EC numbers: 2.3.1.276 (galactosamine-1-phosphate N-acetyltransferase); 2.3.1.de
Source identifiers: KEGG R12242, MetaCyc RXN-19880, Rhea 17169, ModelSEED rxn48429
MetaNetX MNXR165858
